Ribosomes
Organism: Homo sapiens
Source: Wang, location

Members (13):
ACE, EEF1A2, EEF2, EEF2K, EIF2S1, EIF3J, EIF4B, EIF4E, EIF4EBP1, EIF4G2, EIF5, PABPC1, SRP54